# UPF0126 inner membrane protein YicG (yicG, b3646, UniProt P0AGM2)

Organism: Escherichia coli K-12 MG1655
General function: plasma membrane

## Gene Ontology
Function: integral component of membrane; plasma membrane